CTP biosynthesis via de novo pathway in Borrelia garinii subsp. bavariensis (strain ATCC BAA-2496 / DSM 23469 / PBi) (Borreliella bavariensis)

Class: Pyrimidine metabolism

Sub-pathway: CTP from UDP
Step 2 of 2: CTP synthase, gene pyrG (BG0586), UniProt Q660U9, EC 6.3.4.2
  UTP + L-glutamine + ATP + H2O = CTP + L-glutamate + ADP + phosphate + 2 H(+) [RHEA:26426]
  L-glutamine + H2O = L-glutamate + NH4(+) [RHEA:15889]
  UTP + NH4(+) + ATP = CTP + ADP + phosphate + 2 H(+) [RHEA:16597]
  Regulation: Allosterically activated by GTP, when glutamine is the substrate; GTP has no effect on the reaction when ammonia is the substrate. The allosteric effector GTP functions by stabilizing the protein conformation that binds the tetrahedral intermediate(s) formed during glutamine hydrolysis. Inhibited by the product CTP, via allosteric rather than competitive inhibition.
  Function: Catalyzes the ATP-dependent amination of UTP to CTP with either L-glutamine or ammonia as the source of nitrogen. Regulates intracellular CTP levels through interactions with the four ribonucleotide triphosphates.
  Evidence for the pathway: by sequence model
